# Visnadin
KEGG compound C09316
Also called: Visnadine

## Properties
Formula: C21H24O7
Exact mass: 388.1522
Mol weight: 388.4111

## Classification
Phytochemical compounds > Phenylpropanoids > Coumarins > Coumarins

## Comment
Same as: D08735

## Cross-references
CAS: 477-32-7
PubChem: 11507
ChEBI: 10001
KNApSAcK: C00002504
3DMET: B02856
NIKKAJI: J67.394C
